Caption: Schematic diagram of 3-HP biosynthetic route in Corynebacterium glutamicum via acetate assimilation. Black arrows indicate the native pathways of C. glutamicum, red arrows indicate genes which were overexpressed or introduced, green arrows indicate genes which were weakened, and dotted arrows indicate genes which were deleted. Acetyl-P, acetyl phosphate; 3-HP, 3-hydroxypropionic acid; ldhA, lactate dehydrogenase; ackA, acetate kinase A; pta, acetyl phosphate transferase; acc, acetyl-CoA carboxylase; mcr-C, C-terminal of malonyl-CoA reductase; mcr-N, N-terminal of malonyl-CoA reductase; fasA, fatty acid synthetase A; fasB, fatty acid synthetase B; fasR, fatty acid repressor; gltA, citrate synthase.
Paper: Enhanced 3-Hydroxypropionic Acid Production From Acetate via the Malonyl-CoA Pathway in Corynebacterium glutamicum . Zhishuai Chang, et al. Front Bioeng Biotechnol. 2021;9:808258. PMC8790568, F1
Pathway figure: Enhanced 3-Hydroxypropionic Acid Production From Acetate via the Malonyl-CoA Pathway in Corynebacterium glutamicum
